Organism: Homo sapiens

Regulation collected from pathway and interaction resources:
1. FOXP3 (Forkhead box protein P3) regulates transcription of [this gene product] [HTRIdb; PMID 20554955]
2. Binding partners, no direction known: SMURF2 [HPRD, SPIKE; PMID 15231748]; SRSF1 [HINT, HPRD; PMID 24449914, 10366588, 10713112]; [this gene product] [HINT, IntAct; PMID 22872640, 24449914, 30916345]; TRA2B [HINT, HPRD; PMID 10713112, 35271311]

Intercellular roles and location: intracellular
NetPath pathways: Thymic stromal lymphopoietin (TSLP)

Target: TNPO3
Identifier: Q9Y5L0
Protein name: Transportin-3